MNXR176111: Dim1p

Reaction: 4 S-adenosyl-L-homocysteine + 4 H(+) + 18S-rRNA-N6-dimethyladenine1779-1780 = 4 S-adenosyl-L-methionine + 18S-rRNA-adenine1779-adenine1780
Mass and charge balanced.
Compounds:
- S-adenosyl-L-homocysteine (MNXM1102167; chebi:57856), C14H20N6O5S, charge 0, SMILES NC1=NC=NC2=C1N=CN2[C@@H]1O[C@H](CSCC[C@H]([NH3+])C(=O)[O-])[C@@H](O)[C@H]1O
- H(+) (MNXM1; mnx:PROTON), H, charge 1, SMILES [H+]
- 18S-rRNA-N6-dimethyladenine1779-1780 (MNXM728311; seedM:cpd21843), C24H30N10O16P3*2, charge -3, SMILES [*]OP(=O)([O-])OC[C@H]1O[C@@H](N2C=NC3=C(N(C)C)N=CN=C32)[C@H](O)[C@@H]1OP(=O)([O-])OC[C@H]1O[C@@H](N2C=NC3=C(N(C)C)N=CN=C32)[C@H](O)[C@@H]1OP(=O)([O-])O[*]
- S-adenosyl-L-methionine (MNXM1363767; chebi:59789), C15H23N6O5S, charge 1, SMILES C[S+](CC[C@H]([NH3+])C(=O)[O-])C[C@H]1O[C@@H](N2C=NC3=C2N=CN=C3N)[C@H](O)[C@@H]1O
- 18S-rRNA-adenine1779-adenine1780 (MNXM728307; seedM:cpd21844), C20H22N10O16P3*2, charge -3, SMILES [*]OP(=O)([O-])OC[C@H]1O[C@@H](N2C=NC3=C(N)N=CN=C32)[C@H](O)[C@@H]1OP(=O)([O-])OC[C@H]1O[C@@H](N2C=NC3=C(N)N=CN=C32)[C@H](O)[C@@H]1OP(=O)([O-])O[*]
EC numbers: 2.1.1.183 (18S rRNA (adenine(1779)-N(6)/adenine(1780)-N(6))-dimethyltransferase)

The same reaction in each source database:
- ModelSEED rxn22007 (Dim1p; 18S rRNA (adenine1779-N6/adenine1780-N6)-dimethyltransferase; 18S rRNA dimethylase Dim1p; KIDIM1; RXN-11634.c; S-adenosyl-L-methionine:18S rRNA (adenine1779-N6/adenine1780-N6)-dimethyltransferase; ScDim1; m2(6)A dimethylase): 4 S-Adenosyl-L-methionine + 18S-rRNA-adenine1779-adenine1780 = 4 S-Adenosyl-homocysteine + 4 H+ + 18S-rRNA-N6-dimethyladenine1779-1780
